Reactions of EC class 2.1.1 outside named pathways (BKMS-react) (part 4 of 6)

392. methanethiol + a [Co(I) methylated-thiol-specific corrinoid protein] = a [methyl-Co(III) methylated-thiol-specific corrinoid protein] + hydrogen sulfide
   enzyme: methylated-thiol-coenzyme M methyltransferase (EC 2.1.1.251)
   note: natural substrates, generic, protein
   ids: BRENDA BR50046
393. a [methyl-Co(III) methylated-thiol-specific corrinoid protein] + CoM = methyl-CoM + a [Co(I) methylated-thiol-specific corrinoid protein]
   enzyme: methylated-thiol-coenzyme M methyltransferase (EC 2.1.1.251)
   note: natural substrates, generic, protein
   ids: BRENDA BR50047
394. a [methyl-Co(III) monomethylamine-specific corrinoid protein] + coenzyme M = methyl-CoM + a [Co(I) monomethylamine-specific corrinoid protein]
   enzyme: [methyl-Co(III) methylamine-specific corrinoid protein]:coenzyme M methyltransferase (EC 2.1.1.247)
   note: natural substrates, generic, protein
   ids: BRENDA BS417879
395. dimethylamine + a [Co(I) methylamine-specific corrinoid protein] = a [methyl-Co(III) dimethylamine-specific corrinoid protein] + methylamine
   enzyme: dimethylamine-corrinoid protein Co-methyltransferase (EC 2.1.1.249)
   note: natural substrates, generic, protein
   ids: BRENDA BS417932
396. gamma-butyrobetaine + a [corrinoid protein] = a [methyl-corrinoid protein] + 4-(dimethylamino)butanoic acid
   enzyme: gamma-butyrobetaine-corrinoid-binding protein methyltransferase (EC 2.1.1.B141)
   note: natural substrates
   ids: BRENDA BR53400
397. S-adenosyl-L-methionine + a flavone = S-adenosyl-L-homocysteine + a 7-methoxyflavone
   enzyme: flavone/flavonol 7-O-methyltransferase (EC 2.1.1.B76)
   note: natural substrates, generic
   ids: BRENDA BR49709
398. S-adenosyl-L-methionine + a 7-hydroxyflavonoid = S-adenosyl-L-homocysteine + a 7-methoxyflavonoid
   enzyme: flavonoid 7-O-methyltransferase (EC 2.1.1.B75)
   note: natural substrates, generic
   ids: BRENDA BR49708
399. S-adenosyl-L-methionine + a flavonol = S-adenosyl-L-homocysteine + a 7-methoxyflavonol
   enzyme: flavone/flavonol 7-O-methyltransferase (EC 2.1.1.B76)
   note: natural substrates, generic
   ids: BRENDA BR49710
400. 2-octaprenyl-1,4-naphthoquinone + S-adenosyl-L-methionine = 2-octaprenyl-3-methyl-1,4-naphthoquinone + S-adenosyl-L-homocysteine
   enzyme: demethylmenaquinone methyltransferase (EC 2.1.1.163)
   note: natural substrates
   ids: BRENDA BS417845
401. S-adenosyl-L-methionine + 5-aminomehtyl-2-thiouridine34 in tRNALys = S-adenosyl-L-homocysteine + 5-methylaminomehtyl-2-thiouridine34 in tRNALys
   enzyme: tRNA 5-(aminomethyl)-2-thiouridylate-methyltransferase (EC 2.1.1.61)
   note: natural substrates, nucleotide
   ids: BRENDA BR40554
402. S-adenosyl-L-methionine + 7-[(3S)-(3-amino-3-carboxypropyl)-4-demethyl]wyosine37 in tRNAPhe = S-adenosyl-L-homocysteine + 7-[(3S)-(3-amino-3-carboxypropyl)-4-methyl]wyosine37 in tRNAPhe
   enzyme: tRNAPhe 7-[(3-amino-3-carboxypropyl)-4-demethylwyosine37-N4]-methyltransferase (EC 2.1.1.282)
   note: natural substrates, nucleotide
   ids: BRENDA BS422045
403. S-adenosyl-L-methionine + demethylphylloquinone = S-adenosyl-L-homocysteine + phylloquinone
   enzyme: demethylphylloquinol methyltransferase (EC 2.1.1.329)
   note: natural substrates
   ids: BRENDA BS438456
404. S-adenosyl-L-methionine + 2-methyl-6-phytyl-1,4-benzoquinol = S-adenosyl-L-homocysteine + 2,3-dimethyl-6-phytyl-1,4-benzoquinone
   enzyme: 2-methyl-6-phytyl-1,4-hydroquinone methyltransferase (EC 2.1.1.295)
   note: natural substrates
   ids: BRENDA BS434740
405. S-adenosyl-L-methionine + 7-aminocarboxypropyl-demethylwyosine = S-adenosyl-L-homocysteine + wyosine
   enzyme: tRNA (guanine37-N1)-methyltransferase (EC 2.1.1.228); tRNAPhe 7-[(3-amino-3-carboxypropyl)-4-demethylwyosine37-N4]-methyltransferase (EC 2.1.1.282)
   note: natural substrates
   ids: BRENDA BS454493
406. S-adenosyl-L-methionine + DNA containing cytosine = S-adenosyl-L-homocysteine + DNA containing 5-methylcytosine
   enzyme: DNA (cytosine-5-)-methyltransferase (EC 2.1.1.37)
   note: natural substrates, nucleotide
   ids: BRENDA BR43894
407. S-adenosyl-L-methionine + L-olivosyl-erythronolide B = S-adenosyl-L-homocysteine + L-oleandrosyl-erythronolide B
   enzyme: L-olivosyl-oleandolide 3-O-methyltransferase (EC 2.1.1.239)
   note: natural substrates
   ids: BRENDA BS415748
408. S-adenosyl-L-methionine + petunidin 3-O-beta-D-glucoside = S-adenosyl-L-homocysteine + malvidin 3-O-beta-D-glucoside
   enzyme: flavonoid 3',5'-methyltransferase (EC 2.1.1.267)
   note: natural substrates
   ids: BRENDA BS422066
409. S-adenosyl-L-methionine + resveratrol = S-adenosyl-L-homocysteine + 4'-O-methylresveratrol
   enzyme: resveratrol 4'-O-methyltransferase (EC 2.1.1.B127)
   note: natural substrates
   ids: BRENDA BR53147
410. S-adenosyl-L-methionine + 4-aminosalicylate = S-adenosyl-L-homocysteine + methyl 4-aminosalicylate
   enzyme: salicylate 1-O-methyltransferase (EC 2.1.1.274)
   note: natural substrates
   ids: BRENDA BS425004
411. S-adenosyl-L-methionine + (S)-tetrahydropapaverine = S-adenosyl-L-homocysteine + (S)-laudanosine
   enzyme: pavine N-methyltransferase (EC 2.1.1.300)
   note: natural substrates
   ids: BRENDA BS454479
412. 2 S-adenosyl-L-methionine + norbelladine = 2 S-adenosyl-L-homocysteine + 4'-O-methylnorbelladine + 3'-O-methylnorbelladine
   enzyme: norbelladine O-methyltransferase (EC 2.1.1.336)
   note: natural substrates
   ids: BRENDA BS454150
413. S-adenosyl-L-methionine + (R)-reticuline = S-adenosyl-L-homocysteine + (S)-tembetarine
   enzyme: reticuline N-methyltransferase (EC 2.1.1.337)
   note: natural substrates
   ids: BRENDA BS438441
414. S-adenosyl-L-methionine + (R,S)-5,8,13,13a-tetrahydrocolumbamine = S-adenosyl-L-homocysteine + (R,S)-tetrahydropalmatine
   enzyme: tetrahydrocolumbamine 2-O-methyltransferase (EC 2.1.1.89)
   note: natural substrates
   ids: BRENDA BS432924
415. S-adenosyl-L-methionine + 1,1'-dihydroxyneurosporene = S-adenosyl-L-homocysteine + 1-methoxy-1'-hydroxyneurosporene
   enzyme: demethylspheroidene O-methyltransferase (EC 2.1.1.210)
   note: natural substrates
   ids: BRENDA BS413570
416. S-adenosyl-L-methionine + 1-hydroxyneurosporene = S-adenosyl-L-homocysteine + 1-methoxyneurosporene
   enzyme: demethylspheroidene O-methyltransferase (EC 2.1.1.210)
   note: natural substrates
   ids: BRENDA BS413571
417. 2 S-adenosyl-L-methionine + 7'-O-demethylcephaeline = 2 S-adenosyl-L-homocysteine + emetine
   enzyme: 7'-O-demethylcephaeline 6',7'-dimethyltransferase (EC 2.1.1.B83)
   note: natural substrates
   ids: BRENDA BR49876
418. S-adenosyl-L-methionine + precorrin-2 = S-adenosyl-L-homocysteine + trimethylpyrrocorphin
   enzyme: uroporphyrinogen-III C-methyltransferase (EC 2.1.1.107)
   note: natural substrates
   ids: BRENDA BS432944
419. S-adenosyl-L-methionine + 3-phenylpyruvate = S-adenosyl-L-homocysteine + (3R)-2-oxo-3-phenylbutanoate
   enzyme: phenylpyruvate C3-methyltransferase (EC 2.1.1.281)
   note: natural substrates
   ids: BRENDA BS434741
420. S-adenosyl-L-methionine + zinc bacteriopheophorbide d = S-adenosyl-L-homocysteine + zinc bacteriopheophorbide c
   enzyme: bacteriochlorophyllide d C-20 methyltransferase (EC 2.1.1.333)
   note: natural substrates
   ids: BRENDA BS438459
421. S-adenosyl-L-methionine + 3'-O-methyleriodictyol = S-adenosyl-L-homocysteine + 3',4'-O-dimethyleriodictyol
   enzyme: flavonoid 4'-O-methyltransferase (EC 2.1.1.231)
   note: natural substrates
   ids: BRENDA BS422042
422. S-adenosyl-L-methionine + carboxymethyl-2-thiouridine34 in tRNA = S-adenosyl-L-homocysteine + 5-(2-methoxy-2-oxoethyl)-2-thiouridine34 in tRNA
   enzyme: tRNA (carboxymethyluridine34-5-O)-methyltransferase (EC 2.1.1.229)
   note: natural substrates, generic
   ids: BRENDA BS434743
423. S-adenosyl-L-methionine + dihydrokaempferol = S-adenosyl-L-homocysteine + 7-O-methyl aromadendrin
   enzyme: naringenin 7-O-methyltransferase (EC 2.1.1.232)
   note: natural substrates
   ids: BRENDA BS434778
424. S-adenosyl-L-methionine + bacteriochlorophyllide f = S-adenosyl-L-homocysteine + bacteriochlorophyllide e
   enzyme: bacteriochlorophyllide d C-20 methyltransferase (EC 2.1.1.333)
   note: natural substrates
   ids: BRENDA BS438454
425. S-adenosyl-L-methionine + tetrahydrocolumbamine = S-adenosyl-L-homocysteine + tetrahydropalmatine
   enzyme: tetrahydrocolumbamine 2-O-methyltransferase (EC 2.1.1.89)
   note: natural substrates
   ids: BRENDA BS319986
426. S-adenosyl-L-methionine + histone H3 peptide = S-adenosyl-L-homocysteine + [histone H3 peptide]-N6-methyl-L-lysine9
   enzyme: [histone H3]-lysine9 N-methyltransferase (EC 2.1.1.367)
   note: natural substrates, generic, protein
   ids: BRENDA BS454618
427. S-adenosyl-L-methionine + 4-demethylwyosine = S-adenosyl-L-homocysteine + isowyosine
   enzyme: tRNA (guanine37-N1)-methyltransferase (EC 2.1.1.228); tRNAPhe 7-[(3-amino-3-carboxypropyl)-4-demethylwyosine37-N4]-methyltransferase (EC 2.1.1.282)
   note: natural substrates
   ids: BRENDA BS454490
428. S-adenosyl-L-methionine + 11-deoxy-beta-rhodomycin T = S-adenosyl-L-homocysteine + 4-O-methyl-11-deoxy-beta-rhodomycin T
   enzyme: carminomycin 4-O-methyltransferase (EC 2.1.1.292)
   note: natural substrates
   ids: BRENDA BS454480
429. S-adenosyl-L-methionine + 15-demethoxy-aclacinomycin T = S-adenosyl-L-homocysteine + 4-O-methyl-15-decarboxyaclacinomycin T
   enzyme: carminomycin 4-O-methyltransferase (EC 2.1.1.292)
   note: natural substrates
   ids: BRENDA BS454481
430. 4 S-adenosyl-L-methionine + quercetin = 4 S-adenosyl-L-homocysteine + 3,3',5,7-tetramethoxyquercetin
   enzyme: flavonoid 3',5'-methyltransferase (EC 2.1.1.267); flavone 3'-O-methyltransferase (EC 2.1.1.42); quercetin 3-O-methyltransferase (EC 2.1.1.76)
   note: natural substrates
   ids: BRENDA BS454630
431. S-adenosyl-L-methionine + (+/-)-N-methylpavine = S-adenosyl-L-homocysteine + (+/-)-N,N-dimethylpavine
   enzyme: pavine N-methyltransferase (EC 2.1.1.300)
   note: natural substrates
   ids: BRENDA BS454477
432. S-adenosyl-L-methionine + a 3-oxosterol = S-adenosyl-L-homocysteine + a 4-methyl-3-oxosterol
   enzyme: sterol 4-C-methyltransferase (EC 2.1.1.B118)
   note: natural substrates
   ids: BRENDA BR53133
433. S-adenosyl-L-methionine + a 3'-hydroxyisoflavone = S-adenosyl-L-homocysteine + a 3'-methoxyisoflavone
   enzyme: isoflavone 3'-O-methyltransferase (EC 2.1.1.B121)
   note: natural substrates
   ids: BRENDA BR53136
434. N-terminal L-alanyl-L-prolyl-L-lysyl-[protein] + 3 S-adenosyl-L-methionine = N-terminal N,N,N-trimethyl-L-alanyl-L-prolyl-L-lysyl-[protein] + 3 S-adenosyl-L-homocysteine
   enzyme: protein N-terminal methyltransferase (EC 2.1.1.244); protein N-terminal monomethyltransferase (EC 2.1.1.299)
   note: natural substrates
   ids: BRENDA BS454427
435. S-adenosyl-L-methionine + 4-methoxybenzoate = methyl 4-methoxybenzoate + S-adenosyl-L-homocysteine
   enzyme: 4-methoxybenzoic acid carboxyl methyltransferase (EC 2.1.1.B126)
   note: natural substrates
   ids: BRENDA BR53146
436. N6-methyl-L-lysyl9-[histone H3] + S-adenosyl-L-methionine = N6,N6-dimethyl-L-lysyl9-[histone H3] + S-adenosyl-L-homocysteine
   enzyme: [histone H3]-N-methyllysine9 N-methyltransferase (EC 2.1.1.B130)
   note: natural substrates
   ids: BRENDA BR53201
437. N6-methyl-L-lysyl9-[histone H3] + 2 S-adenosyl-L-methionine = N6,N6,N6-trimethyl-L-lysyl9-[histone H3] + 2 S-adenosyl-L-homocysteine
   enzyme: [histone H3]-N-methyllysine9 N-methyltransferase (EC 2.1.1.B130)
   note: natural substrates
   ids: BRENDA BR53202
438. 3 S-adenosyl-L-methionine + phosphatidylethanolamine = 3 S-adenosyl-L-homocysteine + phosphatidylcholine + 2 H+
   enzyme: phosphatidylethanolamine N-methyltransferase (EC 2.1.1.17)
   note: natural substrates, generic
   ids: BRENDA BS402916
439. S-adenosyl-L-methionine + 1'-hydroxydemethylspheroidene = S-adenosyl-L-homocysteine + 1'-hydroxyspheroidene
   enzyme: demethylspheroidene O-methyltransferase (EC 2.1.1.210)
   note: natural substrates
   ids: BRENDA BS413569
440. 2 S-adenosyl-L-methionine + TDP-3-amino-4,6-dideoxy-alpha-D-glucopyranose = 2 S-adenosyl-L-homocysteine + dTDP-3-dimethylamino-4,6-dideoxy-alpha-D-glucopyranose
   enzyme: dTDP-3-amino-3,4,6-trideoxy-alpha-D-glucopyranose N,N-dimethyltransferase (EC 2.1.1.234)
   note: natural substrates
   ids: BRENDA BS415547
441. S-adenosyl-L-methionine + 3,4,5-trihydroxycinnamic acid = S-adenosyl-L-homocysteine + 4,5-dihydroxy-3-methoxycinnamic acid
   enzyme: caffeate O-methyltransferase (EC 2.1.1.68)
   note: natural substrates
   ids: BRENDA BS319840
442. S-adenosyl-L-methionine + kaempferol = S-adenosyl-L-homocysteine + 7-O-methylkaempferol
   enzyme: flavonoid 7-O-methyltransferase (EC 2.1.1.B75); flavone/flavonol 7-O-methyltransferase (EC 2.1.1.B76)
   note: natural substrates
   ids: BRENDA BS419583
443. 2 S-adenosyl-L-methionine + 7-((3S)-3-amino-3-carboxypropyl)wyosine + CO2 = 2 S-adenosyl-L-homocysteine + wybutosine
   enzyme: tRNAPhe [7-(3-amino-3-carboxypropyl)wyosine37-O]-methyltransferase (EC 2.1.1.290)
   note: natural substrates
   ids: BRENDA BS425008
444. S-adenosyl-L-methionine + 7-[(3S)-3-amino-3-carboxypropyl]wyosine37 in tRNAPhe = S-adenosyl-L-homocysteine + 7-[(3S)-3-amino-3-(methoxycarbonyl)propyl]wyosine37 in tRNAPhe
   enzyme: tRNAPhe [7-(3-amino-3-carboxypropyl)wyosine37-O]-methyltransferase (EC 2.1.1.290)
   note: natural substrates, nucleotide
   ids: BRENDA BR50789
445. S-adenosyl-L-methionine + G(5')pppR-RNA = S-adenosyl-L-homocysteine + m7G(5')pppR-RNA
   enzyme: mRNA (guanine-N7)-methyltransferase (EC 2.1.1.56)
   note: natural substrates, generic
   ids: BRENDA BS319762
446. S-adenosyl-L-methionine + carboxymethylaminomethyl 2-thiouridine34 in tRNAGlu = S-adenosyl-L-homocysteine + methylaminomethyl 2-thiouridine34 in tRNAGlu + hydroxyacetate
   enzyme: tRNA (carboxymethyluridine34-5-O)-methyltransferase (EC 2.1.1.229)
   note: natural substrates, generic
   ids: BRENDA BS434745
447. S-adenosyl-L-methionine + carboxymethylaminomethyl 2-thiouridine34 in tRNALys = S-adenosyl-L-homocysteine + methylaminomethyl 2-thiouridine34 in tRNALys + hydroxyacetate
   enzyme: tRNA (carboxymethyluridine34-5-O)-methyltransferase (EC 2.1.1.229)
   note: natural substrates, generic
   ids: BRENDA BS434747
448. S-adenosyl-L-methionine + carboxymethylaminomethyl uridine34 in tRNAArg = S-adenosyl-L-homocysteine + methylaminomethyl uridine34 in tRNAArg + hydroxyacetate
   enzyme: tRNA (carboxymethyluridine34-5-O)-methyltransferase (EC 2.1.1.229)
   note: natural substrates, generic
   ids: BRENDA BS434749
449. S-adenosyl-L-methionine + methylarsonite = S-adenosyl-L-homocysteine + dimethylarsinate
   enzyme: arsenite methyltransferase (EC 2.1.1.137)
   note: natural substrates
   ids: BRENDA BS377744
450. S-adenosyl-L-methionine + 3,3',4',5,7-pentahydroxyflavone = S-adenosyl-L-homocysteine + 3,3',4',5-tetrahydroxy-7-methoxyflavone
   enzyme: flavonoid 7-O-methyltransferase (EC 2.1.1.B75); flavone/flavonol 7-O-methyltransferase (EC 2.1.1.B76)
   note: natural substrates
   ids: BRENDA BS415224
451. S-adenosyl-L-methionine + 24-methylene-cholesta-5,7-dien-3beta-ol = S-adenosyl-L-homocysteine + cholesta-8,24-dien-3beta-ol
   enzyme: 24-methylenesterol C-methyltransferase (EC 2.1.1.143)
   note: natural substrates
   ids: BRENDA BS432925
452. S-adenosyl-D-methionine + demethylspheroidene = S-adenosyl-L-homocysteine + spheroidene
   enzyme: demethylspheroidene O-methyltransferase (EC 2.1.1.210)
   note: natural substrates
   ids: BRENDA BS413567
453. S-adenosyl-L-methionine + cytosine34 in tRNA = S-adenosyl-L-homocysteine + 5-methylcytosine34 in tRNA precursor
   enzyme: tRNA (cytosine34-C5)-methyltransferase (EC 2.1.1.203)
   note: natural substrates, generic, nucleotide
   ids: BRENDA BS411002
454. S-adenosyl-L-methionine + [peptide chain release factor 1 or 2]-L-glutamine = S-adenosyl-L-homocysteine + [peptide chain release factor 1 or 2]-N5-methyl-L-glutamine
   enzyme: peptide chain release factor N5-glutamine methyltransferase (EC 2.1.1.297)
   note: natural substrates, generic, protein
   ids: BRENDA BR50942
455. S-adenosyl-L-methionine + guanine1405 in 16S rRNA = S-adenosyl-L-homocysteine + 7-methylguanine1405 in 16S rRNA
   enzyme: 16S rRNA (guanine1405-N7)-methyltransferase (EC 2.1.1.179)
   note: natural substrates, generic, nucleotide
   ids: BRENDA BS407346
456. S-adenosyl-L-methionine + cytosine1402 in 16S rRNA = S-adenosyl-L-homocysteine + N4-methylcytosine1402 in 16S rRNA
   enzyme: 16S rRNA (cytosine1402-N4)-methyltransferase (EC 2.1.1.199)
   note: natural substrates, generic, nucleotide
   ids: BRENDA BR49305
457. S-adenosyl-L-methionine + [gamma-tocopherol methyltransferase]-L-lysine = S-adenosyl-L-homocysteine + [gamma-tocopherol methyltransferase]-N6-methyl-L-lysine
   enzyme: [ribulose-bisphosphate carboxylase]-lysine N-methyltransferase (EC 2.1.1.127)
   note: natural substrates, protein
   ids: BRENDA BS419601
458. S-adenosyl-L-methionine + cytidine32/guanosine34 in tRNA = S-adenosyl-L-homocysteine + 2'-O-methylcytidine32/2'-O-methylguanosine34 in tRNA
   enzyme: tRNA (cytidine32/guanosine34-2'-O)-methyltransferase (EC 2.1.1.205)
   note: natural substrates, generic, nucleotide
   ids: BRENDA BR49449
459. S-adenosyl-L-methionine + cytidine4 in tRNAGly(GCC) = S-adenosyl-L-homocysteine + 2'-O-methylcytidine4 in tRNAGly(GCC)
   enzyme: tRNA:m4X modification enzyme (EC 2.1.1.225)
   note: natural substrates, generic, nucleotide
   ids: BRENDA BR49699
460. 4 S-adenosyl-L-methionine + guanine26/guanine27 in tRNA = 4 S-adenosyl-L-homocysteine + N2-dimethylguanine26/N2-dimethylguanine27 in tRNA
   enzyme: tRNA (guanine26-N2/guanine27-N2)-dimethyltransferase (EC 2.1.1.215)
   note: natural substrates, generic, nucleotide
   ids: BRENDA BR49688
461. S-adenosyl-L-methionine + guanine1575 in 18S rRNA = S-adenosyl-L-homocysteine + N7-methylguanine1575 in 18S rRNA
   enzyme: 18S rRNA (guanine1575-N7)-methyltransferase (EC 2.1.1.309)
   note: natural substrates, generic, nucleotide
   ids: BRENDA BR49697
462. S-adenosyl-L-methionine + N2-dimethylguanine26/guanine27 in tRNA = S-adenosyl-L-homocysteine + N2-dimethylguanine26/N2-methylguanine27 in tRNA
   enzyme: tRNA (guanine26-N2/guanine27-N2)-dimethyltransferase (EC 2.1.1.215)
   note: natural substrates, generic, nucleotide
   ids: BRENDA BS413595
463. S-adenosyl-L-methionine + N-terminal-(A,S)PK-[protein] = S-adenosyl-L-homocysteine + N-terminal-N-methyl-N-(A,S)PK-[protein]
   enzyme: protein N-terminal methyltransferase (EC 2.1.1.244)
   note: natural substrates
   ids: BRENDA BR50033
464. S-adenosyl-L-methionine + N-terminal-PPK-[protein] = S-adenosyl-L-homocysteine + N-terminal-N-methyl-N-PPK-[protein]
   enzyme: protein N-terminal methyltransferase (EC 2.1.1.244)
   note: natural substrates
   ids: BRENDA BR50037
465. S-adenosyl-L-methionine + pseudouridine1191 in yeast 18S rRNA = S-adenosyl-L-homocysteine + N1-methylpseudouridine1191 in yeast 18S rRNA
   enzyme: rRNA small subunit pseudouridine methyltransferase Nep1 (EC 2.1.1.260)
   note: natural substrates, generic, nucleotide
   ids: BRENDA BR50271
466. S-adenosyl-L-methionine + cytidine1920 in 23S rRNA = S-adenosyl-L-homocysteine + 2'-O-methylcytidine1920 in 50S rRNA
   enzyme: 23S rRNA (cytidine1920-2'-O)-methyltransferase (EC 2.1.1.226)
   note: natural substrates, generic, nucleotide
   ids: BRENDA BS419567
467. S-adenosyl-L-methionine + dimethylated histone H3(K9) = S-adenosyl-L-homocysteine + trimethylated histone H3(K9)
   enzyme: [histone H3]-lysine9 N-trimethyltransferase (EC 2.1.1.355)
   note: natural substrates
   ids: BRENDA BS419576
468. S-adenosyl-L-methionine + monomethylated histone H3(K9) = S-adenosyl-L-homocysteine + trimethylated histone H3(K9)
   enzyme: [histone H3]-lysine9 N-trimethyltransferase (EC 2.1.1.355)
   note: natural substrates
   ids: BRENDA BS419586
469. S-adenosyl-L-methionine + DNA containing the recognition sequence 5'-GTAC-3' = S-adenosyl-L-homocysteine + DNA containing the methylated recognition sequence 5'-GTm6AC-3'
   enzyme: M.PabI methyltransferase (EC 2.1.1.B114)
   note: natural substrates, generic, nucleotide
   ids: BRENDA BR50865
470. S-adenosyl-L-methionine + DNA containing the recognition sequence GGCC = S-adenosyl-L-homocysteine + DNA containing the recognition sequence GGmCC
   enzyme: SuaI restriction-modification system (EC 2.1.1.B113)
   note: natural substrates, generic, nucleotide
   ids: BRENDA BR50864
471. actin peptide H + S-adenosyl-L-methionine = actin peptide H methylated at N1-position of histidine + S-adenosyl-L-homocysteine
   enzyme: carnosine N-methyltransferase (EC 2.1.1.22)
   note: natural substrates, generic
   ids: BRENDA BS319657
472. S-adenosyl-L-methionine + an amine = S-adenosyl-L-homocysteine + an N-methylamine
   enzyme: amine N-methyltransferase (EC 2.1.1.49)
   note: natural substrates, generic
   ids: BRENDA BS370289
473. 2 S-adenosyl-L-methionine + [methyl coenzyme-M reductase subunit McrA]-L-arginine275 + reduced acceptor = S-adenosyl-L-homocysteine + L-methionine + 5'-deoxyadenosine + [methyl coenzyme-M reductase subunit McrA]-(5S)-C-methyl-L-arginine275 + acceptor
   enzyme: [methyl coenzyme M reductase]-L-arginine C-5-methyltransferase (EC 2.1.1.379)
   note: natural substrates, generic
   ids: BRENDA BS458421
474. 2 S-adenosyl-L-methionine + a [methyl coenzyme-M reductase]-L-arginine285 + reduced acceptor = S-adenosyl-L-homocysteine + L-methionine + 5'-deoxyadenosine + a [methyl coenzyme-M reductase]-(5S)-C-methyl-L-arginine285 + acceptor
   enzyme: [methyl coenzyme M reductase]-L-arginine C-5-methyltransferase (EC 2.1.1.379)
   note: natural substrates, generic
   ids: BRENDA BS458419
475. S-adenosyl-L-methionine + 3-O-phospho-alpha-D-Man-(1->2)-alpha-D-Man-(1->2)-alpha-D-Man-(1->3)-alpha-D-Man-(1->3)-[alpha-D-Man-(1->2)-alpha-D-Man-(1->2)-alpha-D-Man-(1->3)-alpha-D-Man-(1->3)]n-alpha-D-Man-(1->3)-alpha-D-Man-(1->3)-alpha-D-GlcNAc-diphospho-ditrans,octacis-undecaprenol = S-adenosyl-L-homocysteine + 3-O-methylphospho-alpha-D-Man-(1->2)-alpha-D-Man-(1->2)-alpha-D-Man-(1->3)-alpha-D-Man-(1->3)-[alpha-D-Man-(1->2)-alpha-D-Man-(1->2)-alpha-D-Man-(1->3)-alpha-D-Man-(1->3)]n-alpha-D-Man-(1->3)-alpha-D-Man-(1->3)-alpha-D-GlcNAc-diphospho-ditrans,octacis-undecaprenol
   enzyme: 3-O-phospho-polymannosyl GlcNAc-diphospho-ditrans,octacis-undecaprenol 3-phospho-methyltransferase (EC 2.1.1.294)
   note: natural substrates, polymer
   ids: BRENDA BS422043
476. S-adenosyl-L-methionine + 2-methylpropanal oxime = S-adenosyl-L-homocysteine + 2-methylpropanal O-methyloxime
   enzyme: isobutyraldoxime O-methyltransferase (EC 2.1.1.91)
   note: natural substrates
   ids: BRENDA BR43931
477. S-adenosyl-L-methionine + nicotinate = S-adenosyl-L-homocysteine + nicotinic acid methyl ester
   enzyme: nicotinic acid methyltransferase (EC 2.1.1.B119)
   note: natural substrates
   ids: BRENDA BR53134
478. S-adenosyl-L-methionine + uridine2918 in 25S rRNA = S-adenosyl-L-homocysteine + 2'-O-methyluridine2918 in 25S rRNA
   enzyme: 27S pre-rRNA (guanosine2922-2'-O)-methyltransferase (EC 2.1.1.167)
   note: natural substrates, generic, nucleotide
   ids: BRENDA BS402919
479. S-adenosyl-L-methionine + tRNA = S-adenosyl-L-homocysteine + tRNA containing N6-methyladenine
   enzyme: tRNA (adenine-N6-)-methyltransferase (EC 2.1.1.55)
   note: natural substrates, nucleotide
   ids: BRENDA BR40555
480. S-adenosyl-L-methionine + adenine1618 in 23S rRNA = S-adenosyl-L-homocysteine + 6-methyladenine1618 in 23S rRNA
   enzyme: 23S rRNA (adenine1618-N6)-methyltransferase (EC 2.1.1.181)
   note: natural substrates, generic, nucleotide
   ids: BRENDA BS407335
481. 4 S-adenosyl-L-methionine + adenine1779/adenine1780 in 18S rRNA = 4 S-adenosyl-L-homocysteine + N6-dimethyladenosine1779/N6-dimethyladenine1780 in 18S rRNA
   enzyme: 18S rRNA (adenine1779-N6/adenine1780-N6)-dimethyltransferase (EC 2.1.1.183)
   note: natural substrates, generic, nucleotide
   ids: BRENDA BS407058
482. 4 S-adenosyl-L-methionine + adenine1779/adenine1780 in 18S rRNA = 4 S-adenosyl-L-homocysteine + N6-dimethyladenosine1779/N6-dimethyladenosine1780 in 18S rRNA
   enzyme: 18S rRNA (adenine1779-N6/adenine1780-N6)-dimethyltransferase (EC 2.1.1.183)
   note: natural substrates, generic, nucleotide
   ids: BRENDA BS407059
483. S-adenosyl-L-methionine + adenosine1408 in 16S rRNA = S-adenosyl-L-homocysteine + N1-methyladenosine1408 in 16S rRNA
   enzyme: 16S rRNA (adenine1408-N1)-methyltransferase (EC 2.1.1.180)
   note: natural substrates, generic, nucleotide
   ids: BRENDA BS407338
484. S-adenosyl-L-methionine + guanine748 in 23S rRNA = S-adenosyl-L-homocysteine + N1-methyluanine748 in 23S rRNA
   enzyme: 23S rRNA (guanine748-N1)-methyltransferase (EC 2.1.1.188)
   note: natural substrates, generic, nucleotide
   ids: BRENDA BS407352
485. S-adenosyl-L-methionine + T7 DNA adenine = S-adenosyl-L-homocysteine + T7 DNA 6-methyladenine
   enzyme: site-specific DNA-methyltransferase (adenine-specific) (EC 2.1.1.72)
   note: natural substrates, generic, nucleotide
   ids: BRENDA BS407371
486. S-adenosyl-L-methionine + [fructose-1,6-bisphosphate aldolase]-lysine = S-adenosyl-L-homocysteine + [fructose-1,6-bisphosphate aldolase]-N6-methyl-L-lysine
   enzyme: [ribulose-bisphosphate carboxylase]-lysine N-methyltransferase (EC 2.1.1.127)
   note: natural substrates, protein
   ids: BRENDA BS407374
487. S-adenosyl-L-methionine + cytosine34 in tRNA = S-adenosyl-L-homocysteine + 5-methylcytosine34 in tRNA
   enzyme: multisite-specific tRNA:(cytosine-C5)-methyltransferase (EC 2.1.1.202)
   note: natural substrates, generic, nucleotide
   ids: BRENDA BS411001
488. S-adenosyl-L-methionine + cytosine40 in tRNA = S-adenosyl-L-homocysteine + 5-methylcytosine40 in tRNA
   enzyme: multisite-specific tRNA:(cytosine-C5)-methyltransferase (EC 2.1.1.202)
   note: natural substrates, generic, nucleotide
   ids: BRENDA BS411004
489. 2 S-adenosyl-L-methionine + guanine26 in tRNA = 2 S-adenosyl-L-homocysteine + N2-dimethylguanine26 tRNA
   enzyme: tRNA (guanine26-N2)-dimethyltransferase (EC 2.1.1.216)
   note: natural substrates, generic, nucleotide
   ids: BRENDA BS413181
490. S-adenosyl-L-methionine + adenine58 in initiator tRNAMet = S-adenosyl-L-homocysteine + N1-methyladenine58 in initiator tRNAMet
   enzyme: tRNA (adenine58-N1)-methyltransferase (EC 2.1.1.220)
   note: natural substrates, generic, nucleotide
   ids: BRENDA BS413578
491. S-adenosyl-L-methionine + uridine54 in tRNA = S-adenosyl-L-homocysteine + 5-methyluridine54 in tRNA
   enzyme: tRNA (uracil54-C5)-methyltransferase (EC 2.1.1.35)
   note: natural substrates, generic, nucleotide
   ids: BRENDA BS289607
492. S-adenosyl-L-methionine + m7G(5')pppR-RNA = S-adenosyl-L-homocysteine + m7G(5')pppRm-RNA
   enzyme: methyltransferase cap1 (EC 2.1.1.57)
   note: natural substrates, generic
   ids: BRENDA BS356046
493. S-adenosyl-L-methionine + synthetic peptide corresponding to residue 69-77 of actin = S-adenosyl-L-homocysteine + peptide Ntau-methyl-L-histidine
   enzyme: protein-histidine N-methyltransferase (EC 2.1.1.85)
   note: natural substrates, generic
   ids: BRENDA BS319981
494. 3 S-adenosyl-L-methionine + N-terminal-(A,S)PK-[protein] = 3 S-adenosyl-L-homocysteine + N-terminal-N,N,N-trimethyl-N-(A,S)PK-[protein]
   enzyme: protein N-terminal methyltransferase (EC 2.1.1.244)
   note: natural substrates
   ids: BRENDA BR50032
495. S-adenosyl-L-methionine + N-terminal-N,N-dimethyl-N-(A,S)PK-serine-[protein] = S-adenosyl-L-homocysteine + N-terminal-N,N,N-trimethyl-N-(A,S)PK-[protein]
   enzyme: protein N-terminal methyltransferase (EC 2.1.1.244)
   note: natural substrates
   ids: BRENDA BR50035
496. S-adenosyl-L-methionine + N-terminal-N-methyl-N-(A,S)PK-[protein] = S-adenosyl-L-homocysteine + N-terminal-N,N-dimethyl-N-(A,S)PK-[protein]
   enzyme: protein N-terminal methyltransferase (EC 2.1.1.244)
   note: natural substrates
   ids: BRENDA BR50034
497. S-adenosyl-L-methionine + N-terminal-N-methyl-N-PPK-[protein] = S-adenosyl-L-homocysteine + N-terminal-N,N-dimethyl-N-PPK-[protein]
   enzyme: protein N-terminal methyltransferase (EC 2.1.1.244)
   note: natural substrates
   ids: BRENDA BR50038
498. 2 S-adenosyl-L-methionine + N-terminal-PPK-[protein] = 2 S-adenosyl-L-homocysteine + N-terminal-N,N-dimethyl-N-PPK-[protein]
   enzyme: protein N-terminal methyltransferase (EC 2.1.1.244)
   note: natural substrates
   ids: BRENDA BR50036
499. 3 S-adenosyl-L-methionine + [fructose-bisphosphate aldolase]-L-lysine = 3 S-adenosyl-L-homocysteine + [fructose-bisphosphate aldolase]-N6,N6,N6-trimethyl-L-lysine
   enzyme: [fructose-bisphosphate aldolase]-lysine N-methyltransferase (EC 2.1.1.259)
   note: natural substrates
   ids: BRENDA BR50171
500. S-adenosyl-L-methionine + cytosine32 in tRNA = S-adenosyl-L-homocysteine + 2'-O-methylcytosine32 in tRNA
   enzyme: tRNA (cytosine32-N3)-methyltransferase (EC 2.1.1.B109)
   note: natural substrates, generic, nucleotide
   ids: BRENDA BR50401
501. S-adenosyl-L-methionine + cytosine32 in tRNA = S-adenosyl-L-homocysteine + N3-methylcytosine32 in tRNA
   enzyme: tRNA (cytosine32-N3)-methyltransferase (EC 2.1.1.B109)
   note: natural substrates, generic, nucleotide
   ids: BRENDA BR50400
502. S-adenosyl-L-methionine + 5-carboxymethylaminomethyluridine34 in tRNA = S-adenosyl-L-homocysteine + 5-carboxymethylaminomethyl-2'-O-methyluridine34 in tRNA
   enzyme: tRNA (cytidine34-2'-O)-methyltransferase (EC 2.1.1.207)
   note: natural substrates, generic, nucleotide
   ids: BRENDA BS419562
503. S-adenosyl-L-methionine + cytosine1400 in 16S rRNA = S-adenosyl-L-homocysteine + 5-methylcytosine1400 in 16S rRNA
   enzyme: 16S rRNA (cytosine1407-C5)-methyltransferase (EC 2.1.1.178)
   note: natural substrates, generic, nucleotide
   ids: BRENDA BS419569
504. S-adenosyl-L-methionine + cytosine1404 in 16S rRNA = S-adenosyl-L-homocysteine + 5-methylcytosine1404 in 16S rRNA
   enzyme: 16S rRNA (cytosine1407-C5)-methyltransferase (EC 2.1.1.178)
   note: natural substrates, generic, nucleotide
   ids: BRENDA BS419570
505. S-adenosyl-L-methionine + cytosine1405 in 16S rRNA = S-adenosyl-L-homocysteine + 5-methylcytosine1405 in 16S rRNA
   enzyme: 16S rRNA (guanine1405-N7)-methyltransferase (EC 2.1.1.179)
   note: natural substrates, generic, nucleotide
   ids: BRENDA BS419571
506. S-adenosyl-L-methionine + cytosine38 in tRNAAsp = S-adenosyl-L-homocysteine + 5-methylcytosine38 in tRNAAsp
   enzyme: tRNA (cytosine38-C5)-methyltransferase (EC 2.1.1.204)
   note: natural substrates, generic, nucleotide
   ids: BRENDA BS419575
507. S-adenosyl-L-methionine + guanine6 in tRNACys = S-adenosyl-L-homocysteine + N2-methylguanine6 in tRNACys
   enzyme: tRNA (guanine6-N2)-methyltransferase (EC 2.1.1.256)
   note: natural substrates, generic, nucleotide
   ids: BRENDA BS419578
508. S-adenosyl-L-methionine + guanine966 in 30S rRNA = S-adenosyl-L-homocysteine + N2-methylguanine966 in 30S rRNA
   enzyme: 16S rRNA (guanine966-N2)-methyltransferase (EC 2.1.1.171)
   note: natural substrates, generic, nucleotide
   ids: BRENDA BS419580
509. S-adenosyl-L-methionine + cytosine32 in tRNA1Ser = S-adenosyl-L-homocysteine + N3-methylcytosine32 in tRNA1Ser
   enzyme: tRNAThr (cytosine32-N3)-methyltransferase (EC 2.1.1.268)
   note: natural substrates, generic, nucleotide
   ids: BRENDA BS419572
510. S-adenosyl-L-methionine + cytosine32 in tRNA1Thr = S-adenosyl-L-homocysteine + N3-methylcytosine32 in tRNA1Thr
   enzyme: tRNAThr (cytosine32-N3)-methyltransferase (EC 2.1.1.268)
   note: natural substrates, generic, nucleotide
   ids: BRENDA BS419573
511. S-adenosyl-L-methionine + cytosine32 in tRNASer/Thr = S-adenosyl-L-homocysteine + N3-methylcytosine32 in tRNASer/Thr
   enzyme: tRNA (cytosine32-N3)-methyltransferase (EC 2.1.1.B109)
   note: natural substrates, generic, nucleotide
   ids: BRENDA BS419574
512. S-adenosyl-L-methionine + protein D-aspartate = S-adenosyl-L-homocysteine + protein D-aspartate methyl ester
   enzyme: protein-L-isoaspartate(D-aspartate) O-methyltransferase (EC 2.1.1.77)
   note: natural substrates
   ids: BRENDA BS419588
513. S-adenosyl-L-methionine + protein D-isoaspartate = S-adenosyl-L-homocysteine + protein D-isoaspartate alpha-methyl ester
   enzyme: protein-L-isoaspartate(D-aspartate) O-methyltransferase (EC 2.1.1.77)
   note: natural substrates
   ids: BRENDA BS419589
514. S-adenosyl-L-methionine + [chloroplastic fructose 1,6-bisphosphate aldolase isoform 2]-L-lysine = S-adenosyl-L-homocysteine + [chloroplastic fructose 1,6-bisphosphate aldolase isoform 2]-N6-methyl-L-lysine
   enzyme: [ribulose-bisphosphate carboxylase]-lysine N-methyltransferase (EC 2.1.1.127)
   note: natural substrates
   ids: BRENDA BS419598
515. S-adenosyl-L-methionine + [chloroplastic fructose 1,6-bisphosphate aldolase isoform 3]-L-lysine = S-adenosyl-L-homocysteine + [chloroplastic fructose 1,6-bisphosphate aldolase isoform 3]-N6-methyl-L-lysine
   enzyme: [ribulose-bisphosphate carboxylase]-lysine N-methyltransferase (EC 2.1.1.127)
   note: natural substrates
   ids: BRENDA BS419599
516. S-adenosyl-L-methionine + [fructose 1,6-bisphosphate aldolase]-L-lysine = S-adenosyl-L-homocysteine + [fructose 1,6-bisphosphate aldolase]-N6,N6,N6-trimethyl-L-lysine
   enzyme: [fructose-bisphosphate aldolase]-lysine N-methyltransferase (EC 2.1.1.259)
   note: natural substrates, protein
   ids: BRENDA BS419600
517. S-adenosyl-L-methionine + [large subunit of Rubisco]-L-lysine = S-adenosyl-L-homocysteine + [large subunit of Rubisco]-N6-methyl-L-lysine
   enzyme: [ribulose-bisphosphate carboxylase]-lysine N-methyltransferase (EC 2.1.1.127)
   note: natural substrates
   ids: BRENDA BS419602
518. S-adenosyl-L-methionine + guanosine18 in tRNATyr = S-adenosyl-L-homocysteine + 2'-O-methylguanosine18 in tRNATyr
   enzyme: tRNA (guanosine18-2'-O)-methyltransferase (EC 2.1.1.34)
   note: natural substrates, generic, nucleotide
   ids: BRENDA BS370426
519. S-adenosyl-L-methionine + 5-aminomethyl-2-thiouridine in tRNA = S-adenosyl-L-homocysteine + 5-methylaminomethyl-2-thiouridylate in tRNA
   enzyme: tRNA 5-(aminomethyl)-2-thiouridylate-methyltransferase (EC 2.1.1.61)
   note: natural substrates, generic, nucleotide
   ids: BRENDA BS289533
520. S-adenosyl-L-methionine + N-terminal-(A,P,S)PK-[protein] = S-adenosyl-L-homocysteine + N-terminal-N-methyl-N-(A,P,S)PK-[protein]
   enzyme: protein N-terminal monomethyltransferase (EC 2.1.1.299)
   note: natural substrates
   ids: BRENDA BR50944
521. S-adenosyl-L-methionine + [protein] L-lysine = S-adenosyl-L-homocysteine + [protein] N6-methyl-L-lysine
   enzyme: archaeal lysine methyltransferase 4 (EC 2.1.1.B112)
   note: natural substrates
   ids: BRENDA BR50863
522. S-adenosyl-L-methionine + N-terminal-Ala-Pro-Lys-[protein] = S-adenosyl-L-homocysteine + N-terminal-N-methyl-N-Ala-Pro-Lys-[protein]
   enzyme: protein N-terminal monomethyltransferase (EC 2.1.1.299)
   note: natural substrates
   ids: BRENDA BS425020
523. S-adenosyl-L-methionine + N-terminal-Pro-Pro-Lys-[protein] = S-adenosyl-L-homocysteine + N-terminal-N-methyl-Pro-Pro-Lys-[protein]
   enzyme: protein N-terminal monomethyltransferase (EC 2.1.1.299)
   note: natural substrates
   ids: BRENDA BS425021
524. S-adenosyl-L-methionine + N-terminal-Ser-Pro-Lys-[protein] = S-adenosyl-L-homocysteine + N-terminal-N-methyl-Ser-Pro-Lys-[protein]
   enzyme: protein N-terminal monomethyltransferase (EC 2.1.1.299)
   note: natural substrates
   ids: BRENDA BS425022